Compound: 3'-isoLM1
KEGG compound C22483
Also called: IV3-a-Neu5Ac-Lc4Cer; sLc4Cer; Neu5Ac-alpha2->3Gal-beta1->3GlcNAc-beta1->3Gal-beta1->4Glc-beta1->1'Cer

[Properties]
* Formula: C56H96N3O31R

[Pathways]
* Glycosphingolipid biosynthesis - lacto and neolacto series (map00601)
* Metabolic pathways (map01100)

[Networks]
* Blood group carbohydrate antigen biosynthesis (nt06035)

[Comment]
* Same as: G00047

[Cross-references]
* PubChem: 497619842
